MNXR170972: reaction in the MetaNetX namespace

Reaction: apo-[corrinoid adenosyltransferase] + Cbi(II) = cob(II)inamide-[corrinoid adenosyltransferase]
Not balanced or not checked.
Compounds:
- apo-[corrinoid adenosyltransferase] (MNXM1090955; rheaG:14743)
- Cbi(II) (MNXM746334; seedM:cpd33817), C48H71CoN11O8, charge 0, SMILES CC1=C2N3C(=C(CCC(N)=O)[C@]2(C)CC(N)=O)C=C2[N+]4=C(C(C)=C5N6[C@H]([C@H](CC(N)=O)[C@@]5(C)CCC(=O)NC[C@@H](C)O)[C@]5(C)[N+](=C1[C@@H](CCC(N)=O)[C@]5(C)CC(N)=O)[Co-2]364)[C@@H](CCC(N)=O)C2(C)C
- cob(II)inamide-[corrinoid adenosyltransferase] (MNXM1091007; rheaG:14966)

The same reaction in each source database:
- Rhea 57688: cob(II)inamide + apo-[corrinoid adenosyltransferase] = cob(II)inamide-[corrinoid adenosyltransferase]
